L-leucine biosynthesis in Leuconostoc mesenteroides subsp. mesenteroides (strain ATCC 8293 / DSM 20343 / BCRC 11652 / CCM 1803 / JCM 6124 / NCDO 523 / NBRC 100496 / NCIMB 8023 / NCTC 12954 / NRRL B-1118 / 37Y)

Class: Amino-acid biosynthesis

Sub-pathway: L-leucine from 3-methyl-2-oxobutanoate
Step 2 of 4: 3-isopropylmalate dehydratase large subunit, gene leuC (LEUM_2030), UniProt Q03UM2, EC 4.2.1.33
  (2R,3S)-3-isopropylmalate = (2S)-2-isopropylmalate [RHEA:32287]
  Cofactors: [4Fe-4S] cluster
  Function: Catalyzes the isomerization between 2-isopropylmalate and 3-isopropylmalate, via the formation of 2-isopropylmaleate.
  Evidence for the pathway: by sequence model
Step 2 of 4: 3-isopropylmalate dehydratase small subunit, gene leuD (LEUM_2029), UniProt Q03UM3, EC 4.2.1.33
  (2R,3S)-3-isopropylmalate = (2S)-2-isopropylmalate [RHEA:32287]
  Evidence for the pathway: by sequence model
